Pathway figure: Hepatitis virus promotes insulin resistance through the STAT3 inflammatory pathway
Paper: Advance in molecular mechanisms underlying diabetes related to viral hepatitis infection. Chuyan Wang, et al. Front Cell Infect Microbiol. 2025;15(NA). PMC12411505, F1
Possible Homo sapiens genes, matched automatically to the figure's text: STAT3, IRS1, S100A8, TNF

Caption: Hepatitis virus promotes insulin resistance through the STAT3 inflammatory pathway. After hepatitis virus or IL-6 acts on the receptor, STAT3 is phosphorylated and activated by JAK kinases, subsequently forming dimers. The STAT3 dimer translocates into the nucleus, where it binds to target genes, promoting the expression of S100A8/9 and its inhibitor, SOCS. SOCS, on one hand, inhibits the blood glucose-lowering process of IRS-1, which is combined with insulin. On the other hand, it collaborates with the proteasome to mediate the ubiquitination and degradation of IRS. Additionally, SOCS facilitates the conversion of tyrosine to serine on IRS-1, which, under the action of mTOR and Fbw8, also leads to IRS-1 degradation. The intracellularly produced S100A8/9 is transported extracellularly and enters other cells via the RAGE and TLR4 receptors, activating the STAT3 and MAPK signaling pathways, as well as NF-κB production. Under the influence of STAT3 and NF-κB, cells produce numerous inflammatory cytokines. Among them, IFN-γ induces apoptosis of β-cells
